PHIP (pleckstrin homology domain interacting protein)
Signalling relations curated in SPIKE. Organism: Homo sapiens.

Upstream: ATR regulates (effect not stated) PHIP by phosphorylation. Stokes et al (Comb Lab) [Stokes 2007, PMID 18077418]
Interacts with: STMN4 (IP) [PMID 16169070]; TUBB4A (Y2H) [PMID 17145710]; TUBB3 (IP) [PMID 16169070]